CyclinD3/CDK11B
Type: complex
Organism: Homo sapiens
Identifier: SIGNOR-C543
Members: CDK11B, CCND3

Targets:
- CyclinD3/CDK11B (complex) up-regulates the activity of EIF3F by phosphorylation at Thr119, Ser46. PMID 19245811
- CyclinD3/CDK11B (complex) up-regulates the activity of PAK1 by phosphorylation at Ser174. PMID 19520772
- CyclinD3/CDK11B (complex) destabilizes AR by phosphorylation at Ser310. PMID 17698582
- CyclinD3/CDK11B (complex) destabilizes SPDEF by phosphorylation at Ser243, Ser242, Ser238. PMID 26885618